Virulence

ModelSEED model template for fungi. Each reaction is followed by the functional roles that bring it into a model.

ATP + H+ + 2,3-Dihydroxybenzoate <=> PPi + (2,3-Dihydroxybenzoyl)adenylate (rxn01093; conditional)
  requires: 2,3-dihydroxybenzoate-AMP ligase (EC 2.7.7.58) [enterobactin] siderophore
S-Adenosyl-L-methionine + trans-Aconitate <=> S-Adenosyl-homocysteine + (E)-3-(Methoxycarbonyl)pent-2-enedioate (rxn04016; conditional)
  requires: Trans-aconitate 2-methyltransferase (EC 2.1.1.144)
S-Ribosylhomocysteine => Homocysteine + 4-5-dihydroxy-2-3-pentanedione (rxn05958; conditional)
  requires: S-ribosylhomocysteine lyase (EC 4.4.1.21)
2 H+ + phosphatidylserine didodecanoyl <=> CO2 + phosphatidylethanolamine didodecanoyl (rxn09197; conditional)
  requires: Phosphatidylserine decarboxylase (EC 4.1.1.65)
2 H+ + phosphatidylserine ditetradecanoyl <=> CO2 + phosphatidylethanolamine ditetradecanoyl (rxn09198; conditional)
  requires: Phosphatidylserine decarboxylase (EC 4.1.1.65)
2 H+ + phosphatidylserine ditetradec-7-enoyl <=> CO2 + phosphatidylethanolamine ditetradec-7-enoyl (rxn09199; conditional)
  requires: Phosphatidylserine decarboxylase (EC 4.1.1.65)
2 H+ + phosphatidylserine dihexadecanoyl <=> CO2 + phosphatidylethanolamine dihexadecanoyl (rxn09200; conditional)
  requires: Phosphatidylserine decarboxylase (EC 4.1.1.65)
2 H+ + phosphatidylserine dihexadec-9-enoyl <=> CO2 + phosphatidylethanolamine dihexadec-9enoyl (rxn09201; conditional)
  requires: Phosphatidylserine decarboxylase (EC 4.1.1.65)
2 H+ + phosphatidylserine dioctadecanoyl <=> CO2 + phosphatidylethanolamine dioctadecanoyl (rxn09202; conditional)
  requires: Phosphatidylserine decarboxylase (EC 4.1.1.65)
2 H+ + phosphatidylserine dioctadec-11-enoyl <=> CO2 + phosphatidylethanolamine dioctadec-11-enoyl (rxn09203; conditional)
  requires: Phosphatidylserine decarboxylase (EC 4.1.1.65)
Formate [inside] + 3 H+ [inside] + Ubiquinone-8 [inside] => CO2 [inside] + 2 H+ [outside] + Ubiquinol-8 [inside] (rxn10114; conditional)
  requires: Formate dehydrogenase O beta subunit (EC 1.2.1.2) AND Formate dehydrogenase N beta subunit (EC 1.2.1.2) AND Formate dehydrogenase N gamma subunit (EC 1.2.1.2) AND Formate dehydrogenase N alpha subunit (EC 1.2.1.2) AND Formate dehydrogenase O alpha subunit (EC 1.2.1.2) AND Formate dehydrogenase O gamma subunit (EC 1.2.1.2) AND Formate dehydrogenase H (EC 1.2.1.2)
2 H+ + Diisoheptadecanoylphosphatidylserine <=> CO2 + Diisoheptadecanoylphosphatidylethanolamine (rxn10232; conditional)
  requires: Phosphatidylserine decarboxylase (EC 4.1.1.65)
2 H+ + Dianteisoheptadecanoylphosphatidylserine <=> CO2 + Dianteisoheptadecanoylphosphatidylethanolamine (rxn10233; conditional)
  requires: Phosphatidylserine decarboxylase (EC 4.1.1.65)
2 H+ + Diisotetradecanoylphosphatidylserine <=> CO2 + Diisotetradecanoylphosphatidylethanolamine (rxn10234; conditional)
  requires: Phosphatidylserine decarboxylase (EC 4.1.1.65)
2 H+ + Diisopentadecanoylphosphatidylserine <=> CO2 + Diisopentadecanoylphosphatidylethanolamine (rxn10235; conditional)
  requires: Phosphatidylserine decarboxylase (EC 4.1.1.65)
2 H+ + Dianteisopentadecanoylphosphatidylserine <=> CO2 + Dianteisopentadecanoylphosphatidylethanolamine (rxn10236; conditional)
  requires: Phosphatidylserine decarboxylase (EC 4.1.1.65)
2 H+ + Diisohexadecanoylphosphatidylserine <=> CO2 + Diisohexadecanoylphosphatidylethanolamine (rxn10237; conditional)
  requires: Phosphatidylserine decarboxylase (EC 4.1.1.65)
Zn2+ [inside] + H+ [outside] + K+ [outside] <=> Zn2+ [outside] + H+ [inside] + K+ [inside] (rxn05315; conditional)
  requires: Cobalt-zinc-cadmium resistance protein CzcD
H+ [outside] + K+ [outside] + Cd2+ [inside] <=> H+ [inside] + K+ [inside] + Cd2+ [outside] (rxn05517; conditional)
  requires: Cobalt-zinc-cadmium resistance protein CzcD
Arsenate [inside] => Arsenate [outside] (rxn05506; conditional)
  requires: Arsenical pump membrane protein OR Arsenic efflux pump protein
Arsenite [inside] <=> Arsenite [outside] (rxn05507; conditional)
  requires: Arsenical pump membrane protein OR Arsenic efflux pump protein
Mg [inside] <=> Mg [outside] (rxn05616; conditional)
  requires: Magnesium transporter OR Magnesium and cobalt transport protein CorA
Co2+ [inside] <=> Co2+ [outside] (rxn10474; conditional)
  requires: Magnesium and cobalt transport protein CorA